RHEA:27698: GDP-L-galactose/GDP-D-glucose: hexose 1-phosphate guanylyltransferase

Enzyme classification: EC 2.7.7.69, GDP-L-galactose/GDP-D-glucose: hexose 1-phosphate guanylyltransferase
Equation: GDP-beta-L-galactose + phosphate = beta-L-galactose 1-phosphate + GDP + H(+)
Left side:
- GDP-beta-L-galactose [GDP-β-L-galactose(2−)]: CHEBI:61454; formula C16H23N5O16P2, charge -2; SMILES Nc1nc2c(ncn2[C@@H]2O[C@H](COP(=O)([O-])OP(=O)([O-])O[C@H]3O[C@@H](CO)[C@@H](O)[C@@H](O)[C@@H]3O)[C@@H](O)[C@H]2O)c(=O)[nH]1
- phosphate [hydrogenphosphate]: CHEBI:43474; formula HO4P, charge -2; SMILES O=P([O-])([O-])O
Right side:
- beta-L-galactose 1-phosphate [β-L-galactose 1-phosphate(2−)]: CHEBI:75522; formula C6H11O9P, charge -2; SMILES O=P([O-])([O-])O[C@H]1O[C@@H](CO)[C@@H](O)[C@@H](O)[C@@H]1O
- GDP [GDP(3−)]: CHEBI:58189; formula C10H12N5O11P2, charge -3; SMILES Nc1nc2c(ncn2[C@@H]2O[C@H](COP(=O)([O-])OP(=O)([O-])[O-])[C@@H](O)[C@H]2O)c(=O)[nH]1
- H(+) [hydron]: CHEBI:15378; formula H, charge 1; SMILES [H+]
Reaction SMILES (left to right): NC1=NC2=C(/N=C\N2[C@@H]2O[C@H](COP(=O)([O-])OP(=O)([O-])O[C@H]3O[C@@H](CO)[C@@H](O)[C@@H](O)[C@@H]3O)[C@@H](O)[C@H]2O)C(=O)N1.O=P([O-])([O-])O>>O=P([O-])([O-])O[C@H]1O[C@@H](CO)[C@@H](O)[C@@H](O)[C@@H]1O.NC1=NC2=C(N=CN2[C@@H]2O[C@H](COP(=O)([O-])OP(=O)([O-])[O-])[C@@H](O)[C@H]2O)C(=O)N1.[H+]
Status: approved, chemically balanced.
Gene Ontology function: GO:0080047 GDP-L-galactose phosphorylase activity
Cross-references: MetaCyc RXNQT-4141; KEGG R07678

Enzymes curated in Swiss-Prot (2 proteins, 1 organisms):
- Arabidopsis thaliana (Mouse-ear cress): VTC2, GDP-L-galactose phosphorylase 1 (Q8RWE8; experimental; PMID:17462988, PMID:17485667, PMID:17877701); VTC5, GDP-L-galactose phosphorylase 2 (Q9FLP9; experimental; PMID:18463094)

Literature: PMID:18516687, PMID:18463094, PMID:17462988, PMID:17877701
